NTG1 (SGD:S000000013)
Organism: Saccharomyces cerevisiae S288C
Type: Gene Ontology causal activity model

Annotated activities:
- NTG1 has DNA-(apurinic or apyrimidinic site) endonuclease activity [PMID 14500818]
- NTG1 acts in base-excision repair, AP site formation [PMID 9826748]
- NTG1 acts in cellular response to oxidative stress [PMID 19074198]
- NTG1 acts in DNA repair [PMID 8855249]
- NTG1 acts in base-excision repair [PMID 14500818]
- NTG1 acts in positive regulation of mitochondrial DNA replication [PMID 17116696]
- NTG1 has oxidized purine nucleobase lesion DNA N-glycosylase activity [PMID 8855249]
- NTG1 has oxidized pyrimidine nucleobase lesion DNA N-glycosylase activity [PMID 9020769]
Other statements:
- NTG1 (located in mitochondrion) [PMID 24034606]
- NTG1 (located in nucleus) [PMID 10207101]